Surviving Change: The Metabolic Journey of Hematopoietic Stem Cells.
Surviving Change: The Metabolic Journey of Hematopoietic Stem Cells. Latika Kohli, et al. Trends Cell Biol. ;24(8):479-487. PMC4112160, F2

Cross-antagonistic and self-re-enforcing metabolic signaling in HSCs.Upon activation by receptor tyrosine kinases (RTKs), the PI3K-mTOR axis drive HSC proliferation and differentiation by increasing ROS production and repressing the FAO signaling module. In contrast, low energy levels activate the LKB1/AMKP pathway that promote HSC quiescence and self-renewal via FAO modulation and inhibition of the ROS signaling module.

Candidate Homo sapiens genes, from OCR of the figure and alias matching: PTEN, TSC2, TSC1, MTOR
Candidate Mus musculus genes, from OCR of the figure and alias matching: Pten, Tsc2, Tsc1, Mtor
